UNC13C (Homo sapiens): relations recorded in Comparative Toxicogenomics Database
This database curates links between chemicals and genes. Its gene-to-gene pairs are inferred by rule, often only because both genes are linked to the same chemical, so the cited papers may not show a direct effect.

UNC13C has its state changed by CXCL8 [PMID 25435355, 28238931]; HSPA1A [PMID 25435355, 31730894].
UNC13C is affected by (-)-demecolcine [PMID 23649840]; (-)-epigallocatechin 3-gallate [PMID 31195006]; Resveratrol [PMID 23557933]; aflatoxin B1 [PMID 27153756]; benzo[a]pyrene [PMID 25435355, 27901495]; bisphenol A [PMID 31601247]; caffeine [PMID 31195006]; ethyl methanesulfonate [PMID 23649840]; formaldehyde [PMID 23649840]; fulvestrant [PMID 31601247]; methyl methanesulfonate [PMID 23649840]; testosterone undecanoate [PMID 19074003].